MIRLET7F1 (microRNA let-7f-1)
Signalling relations curated in SPIKE. Organism: Homo sapiens.

Member of: let-7 (family)